A KEGG ortholog group

Reactions catalysed
- L-Arogenate + NAD+ <=> L-Tyrosine + CO2 + NADH + H+ (R00732)
- Prephenate + NAD+ <=> 3-(4-Hydroxyphenyl)pyruvate + CO2 + NADH + H+ (R01728)

Pathways
- Phenylalanine, tyrosine and tryptophan biosynthesis (map00400)
- Novobiocin biosynthesis (map00401)
- Metabolic pathways (map01100)
- Biosynthesis of secondary metabolites (map01110)
- Biosynthesis of amino acids (map01230)

Modules
- Tyrosine biosynthesis, chorismate => arogenate => tyrosine (M00040)

Functional classification
- Enzymes > 1. Oxidoreductases > 1.3  Acting on the CH-CH group of donors > 1.3.1  With NAD+ or NADP+ as acceptor > 1.3.1.12  prephenate dehydrogenase
- Enzymes > 1. Oxidoreductases > 1.3  Acting on the CH-CH group of donors > 1.3.1  With NAD+ or NADP+ as acceptor > 1.3.1.43  arogenate dehydrogenase

This ortholog is cyclohexadieny/prephenate dehydrogenase.
KEGG ortholog K00220
Symbol: tyrC
EC: 1.3.1.43, 1.3.1.12

Cross-references
- COG: COG0287
- GO: 0047794 0008977

References
- Zhao G et al. An allosterically insensitive class of cyclohexadienyl dehydrogenase from Zymomonas mobilis. Eur J Biochem 212:157-65 (1993) PMID:7916685
